Curated chemical-gene interactions, Comparative Toxicogenomics Database
Organism: Rattus norvegicus

The compound results in increased expression of mRNA:
- Akr1c14, Cyp1a1, Cyp1b1 (PMID 18205319)

The compound binds to protein:
- Ahr (PMID 3024361)

The compound results in increased activity of protein:
- Ahr (PMID 18205319)

Compound: 12-methylbenzanthracene (MeSH C021220)
